# CDP-ethanolamine
KEGG compound C00570
Also called: Cytidine diphosphate ethanolamine

## Properties
Formula: C11H20N4O11P2
Exact mass: 446.0604
Mol weight: 446.24

## Reactions
CDP-ethanolamine + N-Acylsphingosine <=> CMP + Ceramide phosphoethanolamine (R01503, EC 2.7.8.48, 2.7.8.-)
CTP + Ethanolamine phosphate <=> Diphosphate + CDP-ethanolamine (R02038, EC 2.7.7.14)
CDP-ethanolamine + 1,2-Diacyl-sn-glycerol <=> CMP + Phosphatidylethanolamine (R02057, EC 2.7.8.1)
CDP-ethanolamine + L-Serine <=> CMP + L-Serine-phosphoethanolamine (R02563, EC 2.7.8.4)
CDP-ethanolamine + 1-Alkyl-2-acylglycerol <=> CMP + 1-Alkyl-2-acylglycerophosphoethanolamine (R06364, EC 2.7.8.1)
O-1-Alk-1-enyl-2-acyl-sn-glycero-3-phosphoethanolamine + CMP <=> 1-Alkenyl-2-acylglycerol + CDP-ethanolamine (R07384, EC 2.7.8.1)

## Pathways
Glycerophospholipid metabolism (map00564)
Metabolic pathways (map01100)

## Modules
Phosphatidylethanolamine (PE) biosynthesis, ethanolamine => PE (M00092)

## Cross-references
CAS: 3036-18-8
PubChem: 3849
ChEBI: 16732
NIKKAJI: J14.936E
